A KEGG ortholog group

[Pathways]
  Wnt signaling pathway (map04310)
  Hippo signaling pathway (map04390)
  Cadherin signaling (map04519)
  Adherens junction (map04520)
  Melanogenesis (map04916)
  Cushing syndrome (map04934)
  Alcoholic liver disease (map04936)
  Salmonella infection (map05132)
  Human papillomavirus infection (map05165)
  Kaposi sarcoma-associated herpesvirus infection (map05167)
  Pathways in cancer (map05200)
  Colorectal cancer (map05210)
  Endometrial cancer (map05213)
  Prostate cancer (map05215)
  Thyroid cancer (map05216)
  Basal cell carcinoma (map05217)
  Acute myeloid leukemia (map05221)
  Breast cancer (map05224)
  Hepatocellular carcinoma (map05225)
  Gastric cancer (map05226)
  Arrhythmogenic right ventricular cardiomyopathy (map05412)

[Diseases]
  Type 2 diabetes mellitus (H00409)

[Functional classification]
  KEGG Orthology (KO) > Brite Hierarchies > Protein families: genetic information processing > Transcription factors
  Transcription factors > Eukaryotic type > beta-Scaffold factors with minor groove contacts > HMG TCF-1

The ortholog described above: transcription factor 7-like 2
KEGG ortholog K04491
Symbol: TCF7L2

[Genes in model organisms]
  Homo sapiens (human): TCF7L2
  Mus musculus (house mouse): Tcf7l2
  Drosophila melanogaster (fruit fly): pan
  Caenorhabditis elegans (nematode): pop-1
  Rattus norvegicus (rat): Tcf7l2
  Danio rerio (zebrafish): tcf7l2

[References]
  Prokunina-Olsson L et al. Tissue-specific alternative splicing of TCF7L2. Hum Mol Genet 18:3795-804 (2009) doi:10.1093/hmg/ddp321
  Korinek V et al. Constitutive transcriptional activation by a beta-catenin-Tcf complex in APC-/- colon carcinoma. Science 275:1784-7 (1997) PMID:9065401
